A compound

## Properties
Formula: C8H8O
Exact mass: 120.0575
Mol weight: 120.15

## Reactions
Phenylpyruvate <=> this compound + CO2 (R01377, EC 4.1.1.43, 4.1.1.-)
this compound + NAD+ + H2O <=> Phenylacetic acid + NADH + H+ (R02536, EC 1.2.1.39, 1.2.1.5)
this compound + NADP+ + H2O <=> Phenylacetic acid + NADPH + H+ (R02537, EC 1.2.1.5)
Phenylethyl alcohol + NAD+ <=> this compound + NADH + H+ (R02611, EC 1.1.1.90)
Phenethylamine + H2O + Acceptor <=> this compound + Ammonia + Reduced acceptor (R02612, EC 1.4.9.2)
Phenethylamine + Oxygen + H2O <=> this compound + Ammonia + Hydrogen peroxide (R02613, EC 1.4.3.21, 1.4.3.4)
Styrene oxide <=> this compound (R02615, EC 5.3.99.7)
(S)-2-Phenyloxirane <=> this compound (R10697, EC 5.3.99.7)
L-Phenylalanine + Oxygen + H2O <=> this compound + CO2 + Ammonia + Hydrogen peroxide (R11918, EC 4.1.1.109)

## Pathways
Phenylalanine metabolism (map00360)
Styrene degradation (map00643)
Metabolic pathways (map01100)
Microbial metabolism in diverse environments (map01120)

Name of this compound: Phenylacetaldehyde
KEGG compound C00601
Also called: alpha-Tolualdehyde

## Cross-references
CAS: 122-78-1
PubChem: 3876
ChEBI: 16424
KNApSAcK: C00007535
PDB-CCD: HY1[PDBj]
J-GLOBAL: J2.494E
